Reaction: O2 + 2,3-Dihydroxy 1,1,1-Trichloro-2,2-bis(4'-chlorophenyl)ethane <-> 6-Oxo-2-hydroxy-7-(4'-chlorophenyl)-3,8,8,8-tetrachloroocta-2E,4E-dienoate (SABIO-RK)